Pathway figure: Tumor innate immune microenvironment in prostate cancer: an overview of soluble factors and cellular effectors
Paper: The tumor innate immune microenvironment in prostate cancer: an overview of soluble factors and cellular effectors. Maria Teresa Palano, et al. Explor Target Antitumor Ther. 2022;3(5):694-718. PMC9630328, F2
Automatic matches of the figure's words to Homo sapiens gene names (unchecked): TIGIT, TAM, CD9, IFNG, CCL22, CCL5, MICA, MICB, TNF, CCR4, CCL2, CXCL8, CXCL12, STAT3, AXL
Automatic matches of the figure's words to Mus musculus gene names (unchecked): Tigit, Cd9, Ifng, Ccl22, Ccl5, Tnf, Ccr4, Ccl2, Cxcl12, Csf1, Stat3, Axl

Caption: TIIME in PCa. MCs: A) The Janus behavior by MCs (production of IL-1, IL-6, and TNFα) depends on tumor staging: in early phase tumors, MCs acquire pro-tumorigenic properties; they became protective in late-stage cancer. B) MCs exert pro-tumor activities by producing MMP-9 and suppressing CD8+ T cell response. C) MCs have been found to acquire protective functions, via crosstalk with PMN-MDSCs, by interfering with de novo generation of neuroendocrine tumors. MDSCs: D) Brusa et al. [] showed that circulating monocytes-MDSCs (M-MDSCs) increase in frequency, before and following radical prostatectomy, whereas Hossain et al. [] showed higher frequency of blood PMN-MDSCs in PCa patients. E) Targeting Toll-like receptor 9 (TLR9)+ PMN-MDSCs, by STAT3 silencing, with cytosine-phosphate-guanine (CpG)-STAT3 small interfering RNA (siRNA) conjugate, Hossain et al. [] found that this approach is successful on blocking the immunosuppressive activity in vitro of MDSCs on CD8+ T cells of PCa patients. Neutrophils: F) Neutrophils within the PCa TME, expressed IL-6R and the high amount of IL-6 in TME induces STAT3 mediated activation of immunosuppressive features. G) An in vitro study showed that neutrophil elastase (NE), a serine protease stored in neutrophils, induces ERK signaling in a dose dependent manner and activation of the AXL receptor tyrosine kinase (AXL) in PCa cell lines which showed increased migratory capability. H) Tumor-associated neutrophils (TANs) can also influence angiogenesis within TME of PCa and metastasis. NK cells: I) PCa tumor infiltrating NK are characterized by reduced expression of the activation receptor NK Group 2D (NKG2D), together with impaired degranulation capabilities and reduced production and release of cytolytic molecules, such as perforin, granzymes, and interferon gamma (IFNγ). J) Tumor infiltrating NK cells in PCa patients are enriched in immature CD56bright cells. K) PCa cancer cells support the expression of Ig-like transcript 2 (ILT2)/leukocyte immunoglobulin like receptor B (LILRB) inhibitory receptors, together with downregulation of NKG2D and NKp46 and CD16 on NK cells. L) PCa circulating NK cells were found to increase their expression of PD-1 and T-cell immunoglobulin mucin family member 3 (TIM-3; as cell exhaustion markers), together with decreased level of NKG2D and degranulation capabilities, compared to circulating NK cells from control subjects. M) M2-like/TAMs in tumor environment limit NK cells cytotoxicity against metastatic CRPC (mCRPC) cells, by enhancing the PD-L1 levels and reducing NKG2D ligands production, through the IL-6-STAT3 pathway. N) IL-6, another abundant cytokine present both at tissue and systemic levels in PCa patients, limit NK cell anti-tumor activities, via STAT3 activation, by decreasing major histocompatibility complex-class I chain related proteins A and B (MICA/B) and UL16 binding proteins (ULBPs) NK cell-activating ligands, resulting in decrease NK cell killing capabilities. STAT3 activation in NK cells also results in reduced expression of activating receptors NKG2D, DNAX accessory molecule-1 (DNAM-1), IFNγ, and TNFα secretion. STAT3 was found to activate the rapidly accelerated fibrosarcoma (Raf)-mitogen-activated ERK kinase (MEK)-ERK-activator protein-1 (AP-1) pathway, which directly induces the expression of the T cell immunoreceptor with Ig and ITIM domains (TIGIT), in NK cells. O) NK cells isolated from peripheral blood of PCa patients acquire the CD56brightCD9+CD49a+(C-X-C motif chemokine receptor 4) CXCR4+ decidual-like phenotype and exhibit pro-angiogenic functions, inducing tube formation by endothelial cells, due to increased production of VEGF, CXCL8, CXCL12 and M2-like/TAM polarization. Monocytes/Macrophages: P) The M2-like TAM phenotype is driven by different stimuli within TME which include C-C motif chemokine ligand 2 (CCL2), colony stimulating factor 1 (CSF-1) as well as granulocyte-macrophage CSF (GM-CSF) and TGFβ, produced by cancer and stromal cells, that strongly contribute to macrophages polarization and in the generation of an immunosuppressive environment, via CXCL12 and IL-6. Q) Cancer cell/macrophage crosstalk is also driven to the opposite direction, as TAMs promote cancer progression, by stimulating migration and invasion, trough CCL22-C-C motif chemokine receptor 4 (CCR4) axis activation. R) TAM-derived CCL5 activates STAT3 signaling in cancer cells and increases cell migration, EMT, and cell invasion, as well as supports cancer stem cell self-renewal. Red arrows up and down: upregulation/increase and downregulation/decrease
